Drug: Hydrocodone hydrochloride
KEGG drug D08046
Also called: Dihydrocodeinone hydrochloride; Dicodid (TN)

[Properties]
Formula: C18H21NO3. HCl
Exact mass: 335.1288
Mol weight: 335.82

[Efficacy]
Antitussive, Opioid receptor agonist

[Targets]
OPRM1

[Pathways of the targets]
Neuroactive ligand-receptor interaction (hsa04080)

[Metabolism]
Enzyme: CYP3A4; CYP2D6, CYP2B6, CYP2C19

[Class]
Neuropsychiatric agent
DG01564  Opioid receptor agonist
DG01563  mu-Opioid receptor agonist
Metabolizing enzyme substrate
DG02919  CYP2B6 substrate
DG01639  CYP2C19 substrate
DG01644  CYP2D6 substrate
DG01633  CYP3A/CYP3A4 substrate
DG02913  CYP3A4 substrate

[Classification]
Anatomical Therapeutic Chemical (ATC) classification > R RESPIRATORY SYSTEM > R05 COUGH AND COLD PREPARATIONS > R05D COUGH SUPPRESSANTS, EXCL. COMBINATIONS WITH EXPECTORANTS > R05DA Opium alkaloids and derivatives > R05DA03 Hydrocodone
Drug groups > Neuropsychiatric agent > DG01564  Opioid receptor agonist > DG01563  mu-Opioid receptor agonist > DG01075  Hydrocodone
Drug groups > Metabolizing enzyme substrate > DG02919  CYP2B6 substrate > DG01075  Hydrocodone
Drug groups > Metabolizing enzyme substrate > DG01639  CYP2C19 substrate > DG01075  Hydrocodone
Drug groups > Metabolizing enzyme substrate > DG01644  CYP2D6 substrate > DG01075  Hydrocodone
Drug groups > Metabolizing enzyme substrate > DG01633  CYP3A/CYP3A4 substrate > DG02913  CYP3A4 substrate > DG01075  Hydrocodone
Target-based classification of drugs > G Protein-coupled receptors > Rhodopsin family > Opioid > OPRM1
Drug metabolizing enzymes and transporters [br08309.html] > Drug metabolizing enzymes

[Comment]
Opium alkaloid
ATC code: R05DA03
Chemical structure group: DG01075
Product (DG01075): D03725<US>
Product (mixture): D11075<US> D11076<US>

[Cross-references]
CAS: 25968-91-6
PubChem: 96024739
LigandBox: D08046
J-GLOBAL: J281.271A
